Pathway figure: Activation of Host Cellular Signaling and Mechanism of Enterovirus 71 Viral Proteins Associated with Hand, Foot and Mouth Disease
Paper: Activation of Host Cellular Signaling and Mechanism of Enterovirus 71 Viral Proteins Associated with Hand, Foot and Mouth Disease. Subrat Kumar Swain, et al. Viruses. 2022 Oct;14(10):2190. PMC9609926, F2
Possible Homo sapiens genes, matched automatically to the figure's text: PIK3CA, PIK3CB, PIK3CD, PIK3CG, PIK3R3, PIK3R4, PIK3R5, PIK3R6, PIK3R1, PIK3R2, BAX, AKT1, AKT2, AKT3, MAP3K5, MAPK8, MAPK9, MAPK10

Caption: EV71-induced JNK-mediated apoptosis pathway inhibited by PI3K/Akt activation through phosphorylating and negatively regulating ASK1.
